Regulon: Cobalamin regulon
Species: Mycobacterium abscessus ATCC 19977
Database: RegPrecise 3
Biological process: Cobalamin biosynthesis
Effector: Adenosylcobalamin
Regulator family: RF00174
Regulog: Cobalamin - Mycobacteriaceae
Regulator type: RNA regulatory element
Size: 4 genes in 2 operons
Method: comparative genomics reconstruction; positions are relative to the first gene's start codon

Regulated operons:
Operon btuC3-btuD3-btuF3
  Element: ATAGTTTTGGCGCCG... at -325 (score 98.1)
  btuC3 (MAB_0549c): Vitamin B12 ABC transporter, permease component
  btuD3 (MAB_0548c): Vitamin B12 ABC transporter, ATPase component
  btuF3 (MAB_0547c): Vitamin B12 ABC transporter, B12-binding component
Operon metE
  Element: GCCGTTGTCAGCATC... at -350 (score 85.7)
  metE (MAB_4623c): 5-methyltetrahydropteroyltriglutamate--homocysteine methyltransferase (EC 2.1.1.14)
